Fibrotic Idiopathic Interstitial Lung Disease: The Molecular and Cellular Key Players
Fibrotic Idiopathic Interstitial Lung Disease: The Molecular and Cellular Key Players. Anna Valeria Samarelli, et al. Int J Mol Sci. 2021 Aug;22(16):8952. PMC8396471, F2

Molecular key players and signaling pathway characterizing the lung niche of IIP patients. Arrows indicate the molecular activation signaling leading to myofibroblasts activation and/or fibrotic disease progression process.

Possible Homo sapiens genes, matched automatically to the figure's text: SMAD3, SMAD2, CTNNB1, SHH, TNF, MMP1, MMP7, CD163, TLR2, AIP, DIP
Possible Mus musculus genes, matched automatically to the figure's text: Smad3, Smad2, Ctnnb1, Shh, Tnf, Mmp7, Cd163, Tlr2, Aip
